Validated targets of C-MYC transcriptional activation
Signed pathway graph from NCI-PID. Organism: Homo sapiens.
Genes (75): BAX, BCAT1, BIRC5, BMI1, CAD, CCNB1, CCND2, CDC25A, CDCA7, CDK4, DDX18, DKC1, E2F3, EIF2S1, EIF4A1, EIF4E, EIF4G1, ENO1, FOSL1, GAPDH, GPAM, HMGA1, HSP90AA1, HSPA1A, HSPD1, HUWE1, ID2, IREB2, KIR3DL1, LDHA, LIN28B, MIR141, MIR17, MIR200A, MIR338, MIR429, MIR9-3, MMP9, MTA1, MTDH, MYC, MYCT1, NBN, NDUFAF2, NME1, NME2, NPM1, NUCLEOLIN, ODC1, PDCD10, PEG10, PFKM, PIM1, PMAIP1, POLR3D, PRDX3, PTMA, RIOX2, RPL11, SERPINI1, SHMT1, SLC2A1, SMAD3, SMAD4, SNAI1, TAF10, TAF12, TAF4B, TAF9, TERT, TFRC, TK1, TP53, TRRAP, UBTF

- histone acetylation activates transcription of (+) PTMA; CAD; NME2; GPAM; NME1; HSPD1; NCL
- MYC/Max/TRRAP/GCN5/STAF65G/SPT3/TAF9/TAF10/TAF12/core Mediator activates transcription of (+) CAD; CDK4; TERT; HSPD1; CCND2
- MYC/Max/TRRAP/GCN5/STAF65G/SPT3/TAF9/TAF10/TAF12/core Mediator promotes (+) transcription from RNA polymerase III promoter (process)
- MYC/Max/TRRAP/TIP60/TIP49A/TIP49B/BAF53 activates transcription of (+) PTMA; CAD; GPAM; NME1; HSPD1; NCL
- Cbp/p300 activates transcription of (+) TERT; NCL; CCND2
- DNA methylation represses transcription of (-) PDCD10; SERPINI1
- HUWE1 activates or gives rise to (+) MYC/Max
- MYC/Max activates or gives rise to (+) MYC/Max
- MYC/Max activates transcription of (+) NME2; PDCD10; SERPINI1; EIF4G1; SLC2A1; CDCA7; CDC25A; TK1; MTDH; MIR200A; UBTF; NPM1; IRP2; SHMT1; BCAT1; NDUFAF2; POLR3D; BIRC5; MTA1; LIN28B; MIR429; PRDX3; TFRC; KIR3DL1; DDX18; LDHA; E2F3; MMP9 107-707; SNHG3-RCC1; EIF4A1; MIR9-3; EIF4E; ENO1; BMI1; HSP90AA1; MIR141; BAX; MINA; PMAIP1; PFKM; MIR17; Dyskerin; NBN; GAPDH; PEG10; TAF4B; HMGA1; SNAI1; MIR338; RPL11; MYCT1; CCNB1; TP53; HSP70
- MYC/Max promotes (+) rRNA transcription (process)
- MYC/Max/RPL11 is a complex of RPL11, MYC/Max
- MYC/Max/RPL11 represses transcription of (-) NCL
- MYC/Max/Cbp/p300 is a complex of Cbp/p300, MYC/Max
- MYC/Max/Cbp/p300 activates transcription of (+) EIF2S1; ODC1
- UBTF promotes (+) rRNA transcription (process)
- MYC/Max/P-TEFb activates transcription of (+) CAD
- MYC/Max/PIM1 is a complex of PIM1, MYC/Max
- MYC/Max/PIM1 activates transcription of (+) FOSL1; ID2
- RNA polymerase transcription factor SL1 complex promotes (+) rRNA transcription (process)
- SMAD3/SMAD4 activates transcription of (+) SNAI1
- TRRAP promotes (+) rRNA transcription (process)